Arsenic Trioxide
Sus scrofa, Comparative Toxicogenomics Database, MeSH D000077237

Arsenic Trioxide results in increased expression of:
- CASP3, TP53 (PMID 13129816)

Arsenic Trioxide results in increased activity of protein:
- GCLC, GGT1 (PMID 18801422)

Arsenic Trioxide results in increased expression of mRNA:
- GCLC, GGT1 (PMID 18801422)
